Data on one enzyme class from the literature (BRENDA) (part 16 of 16)

Organism:
- Odontotermes obesus [Devi 2009]

Enzyme: EC 7.1.1.9: cytochrome-c oxidase.

References:
[Devi 2009] Devi, K.; Kothamasi, D. Pseudomonas fluorescens CHA0 can kill subterranean termite Odontotermes obesus by inhibiting cytochrome c oxidase of the termite respiratory chain (2009), FEMS Microbiol. Lett., 300, 195-200.